MNXR164802: reaction in the MetaNetX namespace

Reaction: S-adenosyl-L-homocysteine + H(+) + 3-O-methylprotoansatrienin = S-adenosyl-L-methionine + protoansatrienin
Mass and charge balanced.
EC numbers: 2.1.1.M52

The same reaction in each source database:
- MetaCyc RXN-20425: S-adenosyl-L-methionine + protoansatrienin => S-adenosyl-L-homocysteine + 3-O-methylprotoansatrienin + H+
